Left side:
- FAD [FAD(3−)] (inside): CHEBI:57692; formula C27H30N9O15P2, charge -3; SMILES Cc1cc2nc3c(=O)[n-]c(=O)nc-3n(C[C@H](O)[C@H](O)[C@H](O)COP(=O)([O-])OP(=O)([O-])OC[C@H]3O[C@@H](n4cnc5c(N)ncnc54)[C@H](O)[C@@H]3O)c2cc1C
- CoA [coenzyme A(4−)] (outside): CHEBI:57287; formula C21H32N7O16P3S, charge -4; SMILES CC(C)(COP(=O)([O-])OP(=O)([O-])OC[C@H]1O[C@@H](n2cnc3c(N)ncnc32)[C@H](O)[C@@H]1OP(=O)([O-])[O-])[C@@H](O)C(=O)NCCC(=O)NCCS
Right side:
- FAD [FAD(3−)] (outside): CHEBI:57692; formula C27H30N9O15P2, charge -3; SMILES Cc1cc2nc3c(=O)[n-]c(=O)nc-3n(C[C@H](O)[C@H](O)[C@H](O)COP(=O)([O-])OP(=O)([O-])OC[C@H]3O[C@@H](n4cnc5c(N)ncnc54)[C@H](O)[C@@H]3O)c2cc1C
- CoA [coenzyme A(4−)] (inside): CHEBI:57287; formula C21H32N7O16P3S, charge -4; SMILES CC(C)(COP(=O)([O-])OP(=O)([O-])OC[C@H]1O[C@@H](n2cnc3c(N)ncnc32)[C@H](O)[C@@H]1OP(=O)([O-])[O-])[C@@H](O)C(=O)NCCC(=O)NCCS
Reaction SMILES (left to right): CC1=CC2=C(C=C1C)N(C[C@H](O)[C@H](O)[C@H](O)COP(=O)([O-])OP(=O)([O-])OC[C@H]1O[C@@H](N3C=NC4=C3N=CN=C4N)[C@H](O)[C@@H]1O)C1=NC(=O)[N-]C(=O)C1=N2.CC(C)(COP(=O)([O-])OP(=O)([O-])OC[C@H]1O[C@@H](N2C=NC3=C2N=CN=C3N)[C@H](O)[C@@H]1OP(=O)([O-])[O-])[C@@H](O)C(=O)NCCC(=O)NCCS>>CC1=CC2=C(C=C1C)N(C[C@H](O)[C@H](O)[C@H](O)COP(=O)([O-])OP(=O)([O-])OC[C@H]1O[C@@H](N3C=NC4=C3N=CN=C4N)[C@H](O)[C@@H]1O)C1=NC(=O)[N-]C(=O)C1=N2.CC(C)(COP(=O)([O-])OP(=O)([O-])OC[C@H]1O[C@@H](N2C=NC3=C2N=CN=C3N)[C@H](O)[C@@H]1OP(=O)([O-])[O-])[C@@H](O)C(=O)NCCC(=O)NCCS
Status: approved, transport across a membrane, chemically balanced.

Enzymes curated in Swiss-Prot (2 proteins, 2 organisms):
- Homo sapiens (Human): SLC25A17, Peroxisomal membrane protein PMP34 (O43808; experimental; PMID:22185573)
- Mus musculus (Mouse): Slc25a17, Peroxisomal membrane protein PMP34 (O70579; by similarity)

Literature: PMID:22185573

These participants make up RHEA:73143: FAD(in) + CoA(out) = FAD(out) + CoA(in)
Comment: According to PMID:22185573, it is not clear if the antiporter activity is affected by the membrane potential or by the proton electrochemical gradient.
